Curated chemical-gene interactions, Comparative Toxicogenomics Database
Organism: Mus musculus

Effects on cell and tissue processes:
- [3-(2-hydroxy-4-(1,1-dimethylheptyl)phenyl)-4-(3-hydroxypropyl)cyclohexanol affects arachidonic acid metabolic process] which results in decreased abundance of the compound, in Corpus Striatum (PMID 30542263)
- [3-(2-hydroxy-4-(1,1-dimethylheptyl)phenyl)-4-(3-hydroxypropyl)cyclohexanol affects arachidonic acid metabolic process] which results in decreased abundance of the compound, in Hippocampus (PMID 30542263)
- [3-(2-hydroxy-4-(1,1-dimethylheptyl)phenyl)-4-(3-hydroxypropyl)cyclohexanol affects arachidonic acid metabolic process] which results in decreased abundance of the compound, in Cerebellum (PMID 30542263)
- [3-(2-hydroxy-4-(1,1-dimethylheptyl)phenyl)-4-(3-hydroxypropyl)cyclohexanol affects arachidonic acid metabolic process] which results in decreased abundance of the compound, in Thalamus (PMID 30542263)
- [3-(2-hydroxy-4-(1,1-dimethylheptyl)phenyl)-4-(3-hydroxypropyl)cyclohexanol affects arachidonic acid metabolic process] which results in decreased abundance of the compound, in Cerebral Cortex (PMID 30542263)
- [3-(2-hydroxy-4-(1,1-dimethylheptyl)phenyl)-4-(3-hydroxypropyl)cyclohexanol affects arachidonic acid metabolic process] which results in decreased abundance of the compound, in Hypothalamus (PMID 30542263)
- [3-(2-hydroxy-4-(1,1-dimethylheptyl)phenyl)-4-(3-hydroxypropyl)cyclohexanol affects arachidonic acid metabolic process] which results in decreased abundance of the compound, in Mesencephalon (PMID 30542263)
- [3-(2-hydroxy-4-(1,1-dimethylheptyl)phenyl)-4-(3-hydroxypropyl)cyclohexanol affects arachidonic acid metabolic process] which results in decreased abundance of the compound, in Brain Stem (PMID 30542263)
- [[Cannabidiol affects lipid metabolic process] which affects taurine metabolic process] which results in increased abundance of the compound, in Eye (PMID 30550613)
- [Cannabidiol affects lipid metabolic process] which results in increased abundance of the compound, in Eye (PMID 30550613)
- [Dronabinol affects lipid metabolic process] which results in decreased abundance of the compound, in Hippocampus (PMID 29408467)
- [Dronabinol affects lipid metabolic process] which results in increased abundance of the compound, in Cerebral Cortex (PMID 29408467)
- [Dronabinol affects lipid metabolic process] which results in increased abundance of the compound, in Brain Stem (PMID 29408467)
- [Dronabinol affects lipid metabolic process] which results in increased abundance of the compound, in Mesencephalon (PMID 29408467)
- [Dronabinol affects lipid metabolic process] which results in increased abundance of the compound, in Thalamus (PMID 29408467)
- [Cannabidiol affects taurine metabolic process] which results in increased abundance of the compound, in Eye (PMID 30550613)

Compound: arachidonoyltaurine (MeSH C529118)
